L-proline biosynthesis in Thermus thermophilus (strain ATCC BAA-163 / DSM 7039 / HB27)

Class: Amino-acid biosynthesis

Sub-pathway: L-glutamate 5-semialdehyde from L-glutamate
Step 1 of 2: Glutamate 5-kinase, gene proB (TT_C1563), UniProt Q60050, EC 2.7.2.11
  L-glutamate + ATP = L-glutamyl 5-phosphate + ADP [RHEA:14877]
  Location: Cytoplasm
  Function: Catalyzes the transfer of a phosphate group to glutamate to form L-glutamate 5-phosphate.
  Evidence for the pathway: by sequence model
Step 2 of 2: Gamma-glutamyl phosphate reductase, gene proA (TT_C1564), UniProt P54903, EC 1.2.1.41
  L-glutamate 5-semialdehyde + phosphate + NADP(+) = L-glutamyl 5-phosphate + NADPH + H(+) [RHEA:19541]
  Location: Cytoplasm
  Function: Catalyzes the NADPH-dependent reduction of L-glutamate 5-phosphate into L-glutamate 5-semialdehyde and phosphate. The product spontaneously undergoes cyclization to form 1-pyrroline-5-carboxylate.
  Evidence for the pathway: by sequence model

Sub-pathway: L-proline from L-glutamate 5-semialdehyde
Step 1 of 1: Pyrroline-5-carboxylate reductase, gene proC (TT_C0500), UniProt P54893, EC 1.5.1.2
  L-proline + NADP(+) = (S)-1-pyrroline-5-carboxylate + NADPH + 2 H(+) [RHEA:14109]
  L-proline + NAD(+) = (S)-1-pyrroline-5-carboxylate + NADH + 2 H(+) [RHEA:14105]
  Location: Cytoplasm
  Function: Catalyzes the reduction of 1-pyrroline-5-carboxylate (PCA) to L-proline.
  Evidence for the pathway: by sequence model
